Reaction catalysed:
- toluene + 2 reduced [2Fe-2S]-[ferredoxin] + O2 + 2 H(+) = benzyl alcohol + 2 oxidized [2Fe-2S]-[ferredoxin] + H2O
- p-xylene + 2 reduced [2Fe-2S]-[ferredoxin] + O2 + 2 H(+) = 4-methylbenzyl alcohol + 2 oxidized [2Fe-2S]-[ferredoxin] + H2O
- m-xylene + 2 reduced [2Fe-2S]-[ferredoxin] + O2 + 2 H(+) = 3-methylbenzyl alcohol + 2 oxidized [2Fe-2S]-[ferredoxin] + H2O
Rhea reactions: toluene + 2 reduced [2Fe-2S]-[ferredoxin] + O2 + 2 H(+) = benzyl alcohol + 2 oxidized [2Fe-2S]-[ferredoxin] + H2O (RHEA:51592); p-xylene + 2 reduced [2Fe-2S]-[ferredoxin] + O2 + 2 H(+) = 4-methylbenzyl alcohol + 2 oxidized [2Fe-2S]-[ferredoxin] + H2O (RHEA:51596); m-xylene + 2 reduced [2Fe-2S]-[ferredoxin] + O2 + 2 H(+) = 3-methylbenzyl alcohol + 2 oxidized [2Fe-2S]-[ferredoxin] + H2O (RHEA:51600)
Cofactors recorded on its proteins: Fe(2+) (1)

Swiss-Prot proteins (1 in 1 organisms):
- Pseudomonas putida (Arthrobacter siderocapsulatus): xylM (P21395)

This is EC 1.14.15.26, toluene methyl-monooxygenase.
Class: Oxidoreductases (EC 1.-.-.-) > Acting on paired donors, with incorporation or reduction of molecular oxygen. The oxygen incorporated need not be derived from O2 (EC 1.14.-.-) > With reduced iron-sulfur protein as one donor, and incorporation of one atom of oxygen (EC 1.14.15.-)
Comments:
- The enzyme, characterized from several Pseudomonas strains, catalyzes the first step in the degradation of toluenes and xylenes.
- It has a broad substrate specificity and is also active with substituted compounds, such as chlorotoluenes.
- The electrons are provided by a reductase (EC 1.18.1.3) that transfers electrons from NADH via FAD and an [2Fe-2S] cluster.
- The enzyme can also act on its products, producing gem-diols that spontaneously dehydrate to form aldehydes.
